1D-myo-inositol (2,3,4,5) tetrakisphosphate (cpd31961) in ModelSEED biochemistry

formula C6H8O18P4, charge -8, mass 492.013; SMILES O=P([O-])([O-])O[C@@H]1[C@@H](OP(=O)([O-])[O-])[C@@H](OP(=O)([O-])[O-])[C@@H](O)[C@H](O)[C@H]1OP(=O)([O-])[O-]; InChIKey MRVYFOANPDTYBY-CNWJWELYSA-F

Synonyms: 1D-myo-inositol 2,3,4,5-tetrakisphosphate; myo-inositol (2,3,4,5) tetrakisphosphate; D-myo-inositol (2,3,4,5) tetrakisphosphate; D-Ins(2,3,4,5)P4; I(2,3,4,5)P4; Ins(2,3,4,5)P4

MetaCyc CPD-18901; ChEBI 177295

Formed in:
- H2O + Inositol 1,2,3,5,6-pentakisphosphate <=> Phosphate + 1D-myo-inositol (2,3,4,5) tetrakisphosphate (rxn47699)
Consumed in:
- H2O + 1D-myo-inositol (2,3,4,5) tetrakisphosphate <=> Phosphate + 1D-myo-inositol (2,4,5) trisphosphate (rxn44883)